Organism: Homo sapiens
Source: ICELLNET, functional category of intercellular communication
Parent category: receptor

Members (2):
1. INSR, ISLR2

Category: growth factor insulin family